Reaction: [thioredoxin]-dithiol + GDP = [thioredoxin]-disulfide + dGDP + H2O
Not balanced or not checked.
Compounds:
- [thioredoxin]-dithiol (MNXM1090213; rheaG:10698)
- GDP (MNXM1103285; chebi:58189), C10H12N5O11P2, charge -3, SMILES NC1=NC2=C(N=CN2[C@@H]2O[C@H](COP(=O)([O-])OP(=O)([O-])[O-])[C@@H](O)[C@H]2O)C(=O)N1
- [thioredoxin]-disulfide (MNXM1090214; rheaG:10700)
- dGDP (MNXM436; chebi:58595), C10H12N5O10P2, charge -3, SMILES NC1=NC2=C(N=CN2[C@H]2C[C@H](O)[C@@H](COP(=O)([O-])OP(=O)([O-])[O-])O2)C(=O)N1
- H2O (WATER; mnx:WATER), H2O, charge 0, SMILES [H]O[H]

The same reaction in each source database:
- Rhea: dGDP + [thioredoxin]-disulfide + H2O = [thioredoxin]-dithiol + GDP

Names: ribonucleoside-diphosphate reductase
EC numbers: 1.17.4.1 (ribonucleoside-diphosphate reductase)
Source identifiers: Rhea 28030
MetaNetX MNXR166526
